cyp26a1, cytochrome P450, family 26, subfamily A, polypeptide 1 (Danio rerio)

Lipid-related gene in the LIPID MAPS Proteome Database (LMP011472). Gene ID 30381. UniProt Q7SXV4.

Synonyms: cb24; CYP26; P450RAI; id:ibd5061; wu:fb81e05
Similarity: Belongs to the cytochrome P450 family.
GO function: heme binding (IEA); iron ion binding (IEA); retinoic acid 4-hydroxylase activity (IDA)
GO process: blood vessel development (IMP); brain morphogenesis (IMP); cellular response to vitamin A (IDA); forebrain anterior/posterior pattern specification (IGI); hindbrain development (IMP); mesodermal-endodermal cell signaling (IMP); pancreas development (IMP); retinal metabolic process (IMP); retinoic acid catabolic process (IMP); retinoic acid metabolic process (IDA); retinoic acid receptor signaling pathway involved in somitogenesis (IMP); rhombomere 4 morphogenesis (IMP); somitogenesis (IMP)
Domains: Cytochrome P450; Cytochrome P450, E-class, group I; Cytochrome P450, conserved site